Organism: Homo sapiens
Specific function: Transmembrane protein that regulates gamma-aminobutyric acid type A receptor (GABA(A)R) trafficking, channel deactivation kinetics and pharmacology, necessary for fast inhibitory transmission in the brain. Enhances the action of benzodiazepine, a primary GABA(A)Rs target drug, in the brain. May affect channel kinetics of AMPA-type glutamate receptors (AMPAR), the brain's main excitatory neurotransmitter, necessary for synaptic hippocampal plasticity, and memory recall. May regulate the induction and maintenance of long-term potentiation at Schaffer collaterals/CA3-CA1 excitatory synapses.
Domains: Shisa (PF13908)

## Associated metabolites
Benzodiazepine

## Gene Ontology
Biological process: regulation of short-term neuronal synaptic plasticity; regulation of GABA-A receptor activity; regulation of AMPA receptor activity; regulation of AMPA glutamate receptor clustering; positive regulation of long-term synaptic potentiation; gamma-aminobutyric acid signaling pathway; gamma-aminobutyric acid receptor clustering; memory
Cellular component: postsynaptic density membrane; asymmetric, glutamatergic, excitatory synapse; AMPA glutamate receptor complex; dendritic spine membrane; postsynaptic density; postsynaptic membrane
Molecular function: GABA receptor binding; ionotropic glutamate receptor binding

## References
PMID 15057824

Protein: Protein shisa-7 (gene SHISA7, UniProt A6NL88, HMDBP12627); also called Cystine-knot AMPAR modulating protein of 59 kDa, GABA(A) receptor auxiliary subunit Shisa7, Protein shisa-6-like, CKAMP59